Candidate Homo sapiens genes, from OCR of the figure and alias matching: EGFR, MTOR, PTEN, CCNE1, BPI, ETV4, ETV5, FOS, DLX4, JUN, PREB, ATF3

Caption: A timeline of FDA approval of the development of small molecule inhibitors for the therapy of BC in combination with Trastuzumab and its ADC (A), and A schematic presentation of inhibitors targeting different pathways to overcome Trastuzumab resistance (B)
Paper: Trastuzumab Resistance, a Potential Roadblock for Most Successful Therapy of Breast Cancer—An Updated Review of Underlying Mechanisms, Clinical Trials and Patents to Evade the Resistance. Gul Hasan, et al. Pharmaceutics. 2026 May;18(5). PMC13210571, F6
Pathway figure: Trastuzumab Resistance, a Potential Roadblock for Most Successful Therapy of Breast Cancer—An Updated Review of Underlying Mechanisms, Clinical Trials and Patents to Evade the Resistance
